Organism: Homo sapiens
Source: CORUM
Cell line: MCF-7 cells
Purification: coimmunoprecipitation
Reference: PMID 20682778

Subunits (4):
- NRG1 (neuregulin 1): Pro-neuregulin-1, membrane-bound isoform
- ITGB3 (integrin subunit beta 3): Integrin beta-3
- ERBB3 (erb-b2 receptor tyrosine kinase 3): Receptor tyrosine-protein kinase erbB-3
- ITGAV (integrin subunit alpha V): Integrin alpha-V

Complex: ERBB3-ITGAV-ITGB3-NRG1 complex
Functions: integrin-mediated signaling pathway
Disease: There is a positive correlation between ITGAV-ITGB3 integrin levels and overexpression of NRG associated with melanoma tumor progression and metastasis.
